XMP biosynthesis via salvage pathway in Staphylococcus aureus (strain Mu50 / ATCC 700699)

Class: Purine metabolism

Sub-pathway: XMP from xanthine
Step 1 of 1: Xanthine phosphoribosyltransferase, gene xpt (SAV0388), UniProt Q99WJ1, EC 2.4.2.22
  XMP + diphosphate = xanthine + 5-phospho-alpha-D-ribose 1-diphosphate [RHEA:10800]
  Location: Cytoplasm
  Function: Converts the preformed base xanthine, a product of nucleic acid breakdown, to xanthosine 5'-monophosphate (XMP), so it can be reused for RNA or DNA synthesis.
  Evidence for the pathway: by sequence model
